Pathway figure: 1H NMR metabolomic study of auxotrophic starvation in yeast using Multivariate Curve Resolution-Alternating Least Squares for Pathway Analysis
Paper: 1H NMR metabolomic study of auxotrophic starvation in yeast using Multivariate Curve Resolution-Alternating Least Squares for Pathway Analysis. Francesc Puig-Castellví, et al. Sci Rep. 2016;6:30982. PMC4971537, F6

Caption: Coloured arrows denote the accumulation (green) or consumption (red) of the detected metabolites in the associated DM medium. Red enzyme names and red crosses denote the depleted genes. Underlined metabolites were those detected and quantified by 1H NMR. US: ureidosuccinate; DHO: dihydroorotate; UMP: uridine monophosphate; PRPP: 5-phospho-α-D-ribose PP; PRATP: 5-phospho-α-D-ribose ATP; PRAMP: 5-phospho-α-D-ribose AMP; PRPRMIC: 1-(5-phospho-β-D-ribosyl)-5-[(5-phosphoribosylamino) methylideneamino]imidazole-4-carboxamide; PFAP: phosphoribulosylformimino-AICAR-P; EIGP: D-erythro-imidazole-glycerol-phosphate; IAP: imidazole-acetol-phosphate.
